Normal endothelial cell metabolismA schematic of the principal pathways in healthy EC metabolism and the rate-limiting enzymes, carriers, and transporters (shown in blue)
Metabolic Regulation of Angiogenesis in Diabetes and Aging. Naoki Sawada, et al. Physiology (Bethesda). 2017 Jul;32(4):290-307. PMC5545609, FIGURE 1

Normal endothelial cell metabolismA schematic of the principal pathways in healthy EC metabolism and the rate-limiting enzymes, carriers, and transporters (shown in blue). For simplification, not all metabolites or enzymes of the indicated pathways are shown. Glucose is transported via the constitutively expressed GLUT-1. ECs mainly depend on glycolysis to generate the needed energy to perform their functions. Mitochondria in ECs generate survival and angiogenic signals through ROS, and provide building blocks (such as acetyl-CoA) via TCA cycle for macromolecule synthesis. Glycolysis intermediates are shunted into side pathways for anti-oxidant defense and nucleotide synthesis (oxPPP and non-oxPPP) and glycosylation purposes (HBP). 3PG, 3-phosphogylcerate; Ac-CoA, acetyl-CoA; CPT1, carnitine palmitoyltransferase 1; DHAP, dihydroxyacetone phosphate; ETC, electron transport chain; F1,6P2, fructose 1,6-bisphosphate; F2,6P2, fructose 2,6-bisphosphate; F6P, fructose 6-phosphate; FA, fatty acid; FABP4, FA binding protein 4; FAO, FA oxidation; FAS, FA synthesis; FATP, FA transport protein; G3P, glyceraldehyde 3-phosphate; G6P, glucose 6-phosphate; G6PD, G6P dehydrogenase; GLS, glutaminase; Glc, glucose; Gln, glutamine; Glu, glutamate; GlucN6P, glucosamine 6-phosphate; GLUT-1, glucose transporter 1; HBP, hexosamine biosynthetic pathway; α-KG, α-ketoglutarate; Lac, lactate; LDH, lactate dehydrogenase; MCT, monocarboxylate transporter; NADPH, nicotinamide adenine dinucleotide phosphate; (Non-)oxPPP, (non-)oxidative branch of the pentose phosphate pathway; OAA, oxaloacetate; OXPHOS, oxidative phosphorylation; 6-PG, 6-phosphogluconate; 6-PGL, 6-phosphogluconolactone; PFK1, phosphofructokinase 1; PFKFB3, 6-phosphofructo-2-kinase/fructose-2,6-bisphosphatase 3; Pyr, pyruvate; R5P, ribose 5-phosphate; ROS, reactive oxygen species; Ru5P, ribulose 5-phosphate; TCA, tricarboxylic acid cycle; TKT, transketolase; UDP-GlcNAc, uridine diphosphate N-acetylglucosamine.

Text mining of the figure suggests these Homo sapiens genes: GLS, LDHC, SLC2A1, LDHA, LDHB, PGLS, SLC27A1, TKT, PFKFB3, G6PD, CHPT1, FAS, FABP4, PFKM, F2
